Biosynthesis of patellamide A, patellamide C in Prochloron didemni

Organism: Prochloron didemni (NCBI taxon 1216)
Biosynthetic class: ribosomal, RiPP (RiPP type Cyanobactin)
Locus: AY986476.1
Annotation: completeness unknown, quality questionable.

Compounds
- patellamide A: C35H50N8O6S2, 742.3295 Da; SMILES CC[C@H](C)[C@H]1C2=N[C@@H](CO2)C(=O)N[C@@H](C3=NC(=CS3)C(=O)N[C@H](C4=N[C@@H]([C@H](O4)C)C(=O)N[C@@H](C5=NC(=CS5)C(=O)N1)C(C)C)[C@@H](C)CC)C(C)C; bioactivity: cytotoxic; database ids pubchem:157454
- patellamide C: C37H46N8O6S2, 762.2982 Da; SMILES CC[C@H](C)[C@H]1C2=N[C@@H]([C@H](O2)C)C(=O)N[C@@H](C3=NC(=CS3)C(=O)N[C@H](C4=N[C@@H]([C@H](O4)C)C(=O)N[C@@H](C5=NC(=CS5)C(=O)N1)C)C(C)C)CC6=CC=CC=C6; database ids pubchem:9767970

Genes, in cluster order
- patA (AAY21150.1): subtilisin-like protein. predicted role: biosynthetic; domains Peptidase_S8, cyanobactin_synth
- patB (AAY21151.1): PatB. predicted role: biosynthetic, additional; domains triceptide_precursor
- patC (AAY21152.1): PatC
- patD (AAY21153.1): adenylation/heterocyclization protein. predicted role: biosynthetic, additional; domains Cyanobactin_D_RRE, Goadsporin_CD_RRE, NHLP_CD_RRE, YcaO, TIGR03604
- patE (AAY21154.1): patellamide precursor protein. predicted role: biosynthetic; domains TIGR03678, cyanobactin_precursor
- patF (AAY21155.1): PatF
- patG (AAY21156.1): thiazoline oxidase/subtilisin-like protease. predicted role: biosynthetic; domains PF00881, Peptidase_S8, cyanobactin_synth
- AAY21157.1: deoxyribopyrimidine photolyase

References: PMID 15883371